7-(deoxyadenosin-N(6)-yl)aristolactam I
Mus musculus, Comparative Toxicogenomics Database, MeSH C077580

Interactions in context:
- [[alpha-naphthoflavone results in decreased activity of CYP1A2 protein] co-treated with [alpha-naphthoflavone results in decreased activity of CYP1A1 protein]] inhibits the reaction [aristolochic acid I results in increased abundance of [7-(deoxyadenosin-N(6)-yl)aristolactam I co-treated with 7-(deoxyguanosin-N(2)-yl)aristolactam I co-treated with 7-(deoxyadenosin-N(6)--yl)aristolactam II]] (PMID 21932800)
- CYP1A1 protein affects the reaction [[Thioctic Acid results in decreased activity of POR protein] inhibits the reaction [aristolochic acid I results in increased abundance of [7-(deoxyadenosin-N(6)-yl)aristolactam I co-treated with 7-(deoxyguanosin-N(2)-yl)aristolactam I co-treated with 7-(deoxyadenosin-N(6)--yl)aristolactam II]]] (PMID 21932800)
- [CYP1A1 protein co-treated with CYP1A2 protein] affects the reaction [[Thioctic Acid results in decreased activity of POR protein] inhibits the reaction [aristolochic acid I results in increased abundance of [7-(deoxyadenosin-N(6)-yl)aristolactam I co-treated with 7-(deoxyguanosin-N(2)-yl)aristolactam I co-treated with 7-(deoxyadenosin-N(6)--yl)aristolactam II]]] (PMID 21932800)
- CYP1A1 protein promotes the reaction [aristolochic acid I results in increased abundance of [7-(deoxyadenosin-N(6)-yl)aristolactam I co-treated with 7-(deoxyguanosin-N(2)-yl)aristolactam I co-treated with 7-(deoxyadenosin-N(6)--yl)aristolactam II]] (PMID 21932800)
- [ellipticine results in decreased activity of CYP1A1 protein] inhibits the reaction [aristolochic acid I results in increased abundance of [7-(deoxyadenosin-N(6)-yl)aristolactam I co-treated with 7-(deoxyguanosin-N(2)-yl)aristolactam I co-treated with 7-(deoxyadenosin-N(6)--yl)aristolactam II]] (PMID 21932800)
- CYP1A2 protein promotes the reaction [aristolochic acid I results in increased abundance of [7-(deoxyadenosin-N(6)-yl)aristolactam I co-treated with 7-(deoxyguanosin-N(2)-yl)aristolactam I co-treated with 7-(deoxyadenosin-N(6)--yl)aristolactam II]] (PMID 21932800)
- [furafylline results in decreased activity of CYP1A2 protein] inhibits the reaction [aristolochic acid I results in increased abundance of [7-(deoxyadenosin-N(6)-yl)aristolactam I co-treated with 7-(deoxyguanosin-N(2)-yl)aristolactam I co-treated with 7-(deoxyadenosin-N(6)--yl)aristolactam II]] (PMID 21932800)
- [Thioctic Acid results in decreased activity of POR protein] inhibits the reaction [aristolochic acid I results in increased abundance of [7-(deoxyadenosin-N(6)-yl)aristolactam I co-treated with 7-(deoxyguanosin-N(2)-yl)aristolactam I co-treated with 7-(deoxyadenosin-N(6)--yl)aristolactam II]] (PMID 21932800)

Effects on cell and tissue processes:
- [aristolochic acid I results in increased cellular response to DNA damage stimulus] which results in increased abundance of 7-(deoxyadenosin-N(6)-yl)aristolactam I, in Kidney (PMID 31602497)
- [aristolochic acid I results in increased cellular response to DNA damage stimulus] which results in increased abundance of 7-(deoxyadenosin-N(6)-yl)aristolactam I, in Liver (PMID 31602497)
- [aristolochic acid I results in increased cellular response to DNA damage stimulus] which results in increased abundance of 7-(deoxyadenosin-N(6)-yl)aristolactam I, in Urinary Bladder (PMID 31602497)
- [aristolochic acid I results in increased cellular response to DNA damage stimulus] which results in increased abundance of 7-(deoxyadenosin-N(6)-yl)aristolactam I, in Embryo, Mammalian, Fibroblasts (PMID 31602497)
- TRP53 protein affects the reaction [[aristolochic acid I results in increased cellular response to DNA damage stimulus] which results in increased abundance of 7-(deoxyadenosin-N(6)-yl)aristolactam I], in Embryo, Mammalian, Fibroblasts (PMID 31602497)
